# compound 111 [PMID: 37918435]
Type: synthetic organic

Targets:
- Nerve Growth factor IB [NR4A1] (agonist; pEC50 7.4; human; PMID 37918435)
- Neuron-derived orphan receptor 1 [NR4A3] (agonist; pEC50 6.8; human; PMID 37918435)
- Nuclear receptor related 1 [NR4A2] (agonist; pEC50 7.1; human; PMID 37918435)
- Nuclear receptor related 1 [NR4A2] (agonist, binding; pKd 6.8; human; PMID 37918435)